Organism: Homo sapiens
Source: kinase.com, group

Members (38):
ADCK1, ADCK2, ADCK5, ALPK1, ALPK2, ALPK3, ATM, ATR, BCKDK, BCR, BRD2, BRD3, BRD4, BRDT, COQ8A, COQ8B, EEF2K, FASTK, HSPB8, MTOR, PDK1, PDK2, PDK3, PDK4, PRKDC, RIOK1, RIOK2, RIOK3, SMG1, TAF1, TAF1L, TRIM24, TRIM28, TRIM33, TRPM6, TRPM7, TRRAP, WHR1

Category: Atypical